2-methoxyacetaldehyde
Homo sapiens, Comparative Toxicogenomics Database, MeSH C049826

2-methoxyacetaldehyde results in increased activity of protein:
- CASP3 (PMID 12502240)

Interactions in context:
- ALDH1A1 protein results in increased oxidation of 2-methoxyacetaldehyde (PMID 18940187)
- ALDH2 protein results in increased oxidation of 2-methoxyacetaldehyde (PMID 18940187)
- ALDH3A1 protein results in increased oxidation of 2-methoxyacetaldehyde (PMID 18940187)
